MNXR164828: reaction in the MetaNetX namespace

Reaction: acetyl-[BryU acyl-carrier protein] (MNXM1089656) + (5R,7R,8R)-5,7,8-trihydroxy-3-oxononanoyl-[BryA polyketide synthase] (MNXM744057) + H2O (WATER) = holo [BryU acyl-carrier protein] (MNXM1089689) + H(+) (MNXM1) + 3-acetyl-(3,5R,7R,8R)-3,5,7,8-tetrahydroxynonanoyl-[BryA polyketide synthase] (MNXM743749)
Mass and charge balanced.
Compounds:
- acetyl-[BryU acyl-carrier protein] (MNXM1089656; metacycM:Acetyl-BryU-ACP), C16H27N3O9PS*2, charge -1, SMILES [*]N[C@@H](COP(=O)([O-])OCC(C)(C)[C@@H](O)C(=O)NCCC(=O)NCCSC(C)=O)C([*])=O
- (5R,7R,8R)-5,7,8-trihydroxy-3-oxononanoyl-[BryA polyketide synthase] (MNXM744057; metacycM:Trihydroxy-3-Oxononanoyl-BryA-PKS), C23H39N3O13PS*2, charge -1, SMILES [*]N[C@@H](COP(=O)([O-])OCC(C)(C)[C@@H](O)C(=O)NCCC(=O)NCCSC(=O)CC(=O)C[C@H](O)C[C@@H](O)[C@@H](C)O)C([*])=O
- H2O (WATER; mnx:WATER), H2O, charge 0, SMILES [H]O[H]
- holo [BryU acyl-carrier protein] (MNXM1089689; metacycM:BryU-ACP), C14H25N3O8PS*2, charge -1, SMILES [*]N[C@@H](COP(=O)([O-])OCC(C)(C)[C@@H](O)C(=O)NCCC(=O)NCCS)C([*])=O
- H(+) (MNXM1; mnx:PROTON), H, charge 1, SMILES [H+]
- 3-acetyl-(3,5R,7R,8R)-3,5,7,8-tetrahydroxynonanoyl-[BryA polyketide synthase] (MNXM743749; metacycM:3-Ac-Tetrahydroxynonanoyl-BryA-PKS), C25H42N3O15PS*2, charge -2, SMILES [*]N[C@@H](COP(=O)([O-])OCC(C)(C)[C@@H](O)C(=O)NCCC(=O)NCCSC(=O)CC(O)(CC(=O)[O-])C[C@H](O)C[C@@H](O)[C@@H](C)O)C([*])=O
EC numbers: 2.3.3.g

The same reaction in each source database:
- MetaCyc RXN-20464: acetyl-[BryU acyl-carrier protein] + (5R,7R,8R)-5,7,8-trihydroxy-3-oxononanoyl-[BryA polyketide synthase] + H2O => 3-acetyl-(3,5R,7R,8R)-3,5,7,8-tetrahydroxynonanoyl-[BryA polyketide synthase] + holo [BryU acyl-carrier protein] + H+
